elsinochrome C biosynthetic gene cluster from Parastagonospora nodorum SN15 (MIBiG BGC0001865)

Organism: Parastagonospora nodorum SN15 (NCBI taxon 321614)
Biosynthetic class: PKS, Iterative type I
Locus: NW_001884561.1, positions 275125-311307. Evidence linking the locus to the compound: Knock-out studies; Heterologous expression; Gene expression correlated with compound production
Annotation: completeness complete, quality questionable.

Compounds
- elsinochrome C: C30H28O10, 548.1682 Da; SMILES CC(C1C(C2=C(C(=C3C(=O)C=C(C4=C5C(=CC(=O)C6=C(C(=C1C(=C56)C2=C43)OC)O)OC)OC)O)OC)C(C)O)O; bioactivity: cytotoxic; structure evidence: NMR

corresponding author for related publications: Dr Yit-Heng Chooi.Email: [e-mail removed].auFacility: School of Molecular Sciences, University of Western Australia

Genes, in cluster order
- elcH (SNOG_08601, XP_001798910.1; 485 aa, - strand): elsinochrome synthase. role: tailoring (shown by other in vivo study)
- SNOG_08602 (XP_001798911.1; 277 aa, + strand): hypothetical protein. predicted role: biosynthetic, additional
- SNOG_08603 (XP_001798912.1; 148 aa, + strand): hypothetical protein
- SNOG_08604 (XP_001798913.1; 229 aa, - strand): hypothetical protein
- SNOG_08605 (XP_001798914.1; 491 aa, - strand): hypothetical protein. predicted role: biosynthetic, additional; domains Aldedh
- SNOG_08606 (XP_001798915.1; 83 aa, - strand): hypothetical protein
- SNOG_08607 (XP_001798916.1; 133 aa, + strand): hypothetical protein
- elcE (SNOG_08608, XP_001798917.1; 318 aa, + strand): FAD-dependent oxidoreductase. role: tailoring (shown by other in vivo study)
- elcR (SNOG_08609, XP_001798918.1; 421 aa, - strand): Transcription factor. role: regulation (shown by other in vivo study)
- elcD (SNOG_08610, XP_001798919.1; 437 aa, - strand): O-methyltransferase. role: tailoring (shown by other in vivo study)
- elcC (SNOG_08611, XP_001798920.1; 562 aa, + strand): MFS transporter. predicted role: transport
- elcB (SNOG_08612, XP_001798921.1; 931 aa, - strand): O-methyltransferase/FAD-dependentmonooxygenase. role: tailoring (shown by other in vivo study)
- SNOG_08613 (XP_001798922.1; 81 aa, - strand): hypothetical protein
- elcA (SNOG_08614, XP_001798923.1; 1906 aa, + strand): polyketide synthase. role: precursor biosynthesis (shown by other in vivo study); domain order PKS_KS(Iterative-KS) - PKS_AT - PT - ACP - ACP - Thioesterase
- elcF (SNOG_08615, XP_001798924.1; 312 aa, - strand): fasciclin
- elcG (SNOG_08616, XP_001798925.1; 624 aa, + strand): multi-copper oxidase/laccase. role: tailoring (shown by other in vivo study)

References: PMID 28251756, PMID 30809363